MNXR168050: reaction in the MetaNetX namespace

Reaction: (9Z)-octadecenoate (MNXM1364393) + H(+) (MNXM1) + 1-hexadecanoyl-sn-glycero-3-phospho-L-serine (MNXM78597) = 1-hexadecanoyl-2-(9Z-octadecenoyl)-sn-glycero-3-phospho-L-serine (MNXM734082) + H2O (WATER)
Mass and charge balanced.
Compounds:
- (9Z)-octadecenoate (MNXM1364393; chebi:30823), C18H33O2, charge -1, SMILES CCCCCCCC/C=C\CCCCCCCC(=O)[O-]
- H(+) (MNXM1; mnx:PROTON), H, charge 1, SMILES [H+]
- 1-hexadecanoyl-sn-glycero-3-phospho-L-serine (MNXM78597; chebi:75020), C22H43NO9P, charge -1, SMILES CCCCCCCCCCCCCCCC(=O)OC[C@@H](O)COP(=O)([O-])OC[C@H]([NH3+])C(=O)[O-]
- 1-hexadecanoyl-2-(9Z-octadecenoyl)-sn-glycero-3-phospho-L-serine (MNXM734082; chebi:75029), C40H75NO10P, charge -1, SMILES CCCCCCCC/C=C\CCCCCCCC(=O)O[C@H](COC(=O)CCCCCCCCCCCCCCC)COP(=O)([O-])OC[C@H]([NH3+])C(=O)[O-]
- H2O (WATER; mnx:WATER), H2O, charge 0, SMILES [H]O[H]

The same reaction in each source database:
- Rhea 41752: 1-hexadecanoyl-2-(9Z-octadecenoyl)-sn-glycero-3-phospho-L-serine + H2O = 1-hexadecanoyl-sn-glycero-3-phospho-L-serine + (9Z)-octadecenoate + H(+)
